KRT13 (keratin 13)
Signalling relations curated in SPIKE. Organism: Homo sapiens.

- Interacts with: APC (Y2H) [PMID 20936779]